protein JSN1
KEGG ortholog K17974
Symbol: JSN1, PUF1

## Functional classification
- KEGG Orthology (KO) > Brite Hierarchies > Protein families: genetic information processing > Mitochondrial biogenesis
- Mitochondrial biogenesis > Mitochondrial quality control factors > Mitochondrial dynamics > Mitochondrial movement

## Genes in model organisms
- Saccharomyces cerevisiae (budding yeast): JSN1
- Schizosaccharomyces pombe (fission yeast): puf1, puf2

## Cross-references
- COG: COG5099

## References
- Fehrenbacher KL et al. A role for Jsn1p in recruiting the Arp2/3 complex to mitochondria in budding yeast. Mol Biol Cell 16:5094-102 (2005) doi:10.1091/mbc.E05-06-0590
